Organism: Beutenbergia cavernae DSM 12333
Source: RegPrecise 3
Regulator type: Transcription factor
Regulation mode: repressor
Size: 3 genes in 1 operons
Method: comparative genomics reconstruction; positions are relative to the first gene's start codon

Regulated operons:
- SCO2752-SCO2751-SCO2750. Site: GCCGGAAAGCGCATTCCCTA at -31 (score 5.8). Genes: SCO2752 (Bcav_3365): Predicted glucose-fructose oxidoreductase; SCO2751 (Bcav_3366): Conserved hypothetical protein, potentially related to sugar utilization; SCO2750 (Bcav_3367): Predicted sugar phosphate isomerases/epimerase.

Regulon: Arth_2426 regulon
Biological process: Sugar utilization
Regulator family: LacI
Regulator locus tag: Bcav_3360
Regulog: Arth_2426 - Micrococcineae
